(9E)-octadec-9-enoyl-CoA (cpd22623) in ModelSEED biochemistry

formula C39H64N7O17P3S, charge -4, mass 1031.0; SMILES CCCCCCCC/C=C/CCCCCCCC(=O)SCCNC(=O)CCNC(=O)[C@H](O)C(C)(C)COP(=O)([O-])OP(=O)([O-])OC[C@H]1O[C@@H](n2cnc3c(N)ncnc32)[C@H](O)[C@@H]1OP(=O)([O-])[O-]; InChIKey XDUHQPOXLUAVEE-MBEFLBOUSA-J

Synonyms: (9E)-octadecenoyl-CoA; (9E)-octadecenoyl-coenzyme(4-); 18:1 trans-9; 3'-phosphonatoadenosine 5'-{3-[(3R)-3-hydroxy-2,2-dimethyl-4-({3-[(2-{[(9E)-octadec-9-enoyl]sulfanyl}ethyl)amino]-3-oxopropyl}amino)-4-oxobutyl] diphosphate}; trans-octadec-9-enoyl-CoA; elaidoyl-CoA; elaidoyl-coenzyme A; oleoyl-CoA (trans)

MetaCyc CPD-10270; ChEBI 77537

Formed in:
- FADH2 + (2E,9E)-octadecadienoyl-CoA => FAD + (9E)-octadec-9-enoyl-CoA (rxn51266)
Consumed in:
- H2O + (9E)-octadec-9-enoyl-CoA => CoA + H+ + Elaidinsaure (rxn51236)
- Hexadecanol + (9E)-octadec-9-enoyl-CoA <=> CoA + hexadecanyl (9E)-octadecenoate (rxn51860)
- H+ + (9E)-octadec-9-enoyl-CoA + oxidized [electron-transfer flavoprotein] <=> Reduced electron-transferring flavoprotein + (2E,9E)-octadecadienoyl-CoA (rxn52571)